Data on one enzyme class from the literature (BRENDA) (part 6 of 6)
Reaction: 1-alkyl-2-acetyl-sn-glycero-3-phosphocholine + H2O = 1-alkyl-sn-glycero-3-phosphocholine + acetate
Substrates and products in Schizosaccharomyces pombe: azelaoyl phosphatidylcholine + H2O -> ? [Foulks 2008]; platelet-activating factor + H2O -> ? [Foulks 2008]
Specific activity in Schizosaccharomyces pombe: 0.0000005 µmol/min/mg (mutant S257A, substrate azelaoyl phosphatidylcholine) [Foulks 2008]; 0.00001 µmol/min/mg (wild type, substrate azelaoyl phosphatidylcholine) [Foulks 2008]
Variants in Schizosaccharomyces pombe: S257A (serine 257 is predicted to be the active site serine) [Foulks 2008]
Molecular weight in Schizosaccharomyces pombe: 55000 Da (determined by SDS-PAGE and Western Blot analysis) [Foulks 2008]; 55000 Da (predicted) [Foulks 2008]
pH optimum in Schizosaccharomyces pombe: 7.8 (activity assay) [Foulks 2008]
Temperature optimum in Schizosaccharomyces pombe: 37 °C (activity assay) [Foulks 2008]
Cloning in Schizosaccharomyces pombe: into pYES-DEST52 using the pENTR/D-TOPO cloning kit, expression in Saccharomyces cerevisiae cells [Foulks 2008]
Natural substrates and products in Oryctolagus cuniculus: 2-acetyl-1-alkyl-sn-glycero-3-phosphocholine + H2O -> 1-alkyl-sn-glycero-3-phosphocholine + acetate (i.e. platelet-activation factor, reaction leads to inactivation of the factor and therefore inhibitsthe initiation of inflammation processes) [Tjoelker 2000]; 2-acetyl-1-O-alkyl-sn-glycero-3-phosphoric acid + H2O -> 1-O-alkyl-sn-glycero-3-phosphoric acid + acetate [Tjoelker 2000]; physiological functions of isozymes, overview [Tjoelker 2000]
Substrates and products in Oryctolagus cuniculus: 2-acetyl-1-alkyl-sn-glycero-3-phosphocholine + H2O -> 1-alkyl-sn-glycero-3-phosphocholine + acetate (i.e. platelet-activation factor) [Tjoelker 2000]; substrate specificity of the enzyme forms and isoenzyme types [Tjoelker 2000]
Inhibitors (-) in Oryctolagus cuniculus: croton oil (regulatory function on the enzyme form from plasma) [Tjoelker 2000]
Localisation in Oryctolagus cuniculus: extracellular [Tjoelker 2000]
Source tissue in Oryctolagus cuniculus: plasma [Tjoelker 2000]
Subunits in Oryctolagus cuniculus: monomer (intracellular isozyme II, and plasma enzyme form) [Tjoelker 2000]; trimer (the intracellular G-protein-like isozyme Ib consists of two catalytic subunits alpha1 and alpha2 and one regulatory subunit beta) [Tjoelker 2000]
Substrates and products in Nippostrongylus brasiliensis: 1-O-alkyl-2-acetyl-sn-glycero-3-phosphocholine + H2O -> 1-O-alkyl-sn-glycero-3-phosphocholine + acetate [Grigg 1996]
Metals and ions in Nippostrongylus brasiliensis: Ca2+ (1 mM CaCl2 required for maximal hydrolysis) [Grigg 1996]
Inhibitors (-) in Nippostrongylus brasiliensis: 1-O-alkyl-2-propionyl-sn-glycero-3-phosphocholine [Grigg 1996]; 1-O-hexadecyl-2-thioacetyl-sn-glycero-3-phosphocholine [Grigg 1996]; diisopropylfluorophosphate (slightly inhibitory) [Grigg 1996]; phenylmethylsulfonyl fluoride [Grigg 1996]
Subunits in Nippostrongylus brasiliensis: dimer (1 * 38000 + 1 * 25000, SDS-PAGE) [Grigg 1996]
Molecular weight in Nippostrongylus brasiliensis: 25000 Da (1 * 38000 + 1 * 25000, SDS-PAGE) [Grigg 1996]; 38000 Da (1 * 38000 + 1 * 25000, SDS-PAGE) [Grigg 1996]; 64000 Da (gel filtration) [Grigg 1996]
Substrates and products in Equus caballus: 1-myristoyl-2-(4-nitrophenylsuccinyl)-3-phosphatidylcholine + H2O -> 1-myristoyl-3-phosphatidylcholine + 4-nitrophenylsuccinate [Turk 2011]
Source tissue in Equus caballus: blood serum no statistical differences in PAF-AH activity between serologically negative horses, with 740 U/l, and those with residual, 735 U/l, and high antibody titre on leptospirosis, 790 U/l, respectively [Turk 2011]
Temperature optimum in Equus caballus: 37 assay at [Turk 2011]
Application in Equus caballus: diagnostics potential role of PAF-AH and PON1 as prognostic markers of the leptospirosis outcome [Turk 2011]
pH Optimum in Equus caballus: 7.6 assay at [Turk 2011]
Natural substrates and products in Mus musculus BL6: 3-O-hexadecyl-2-acetyl-sn-glycero-1-phosphocholine + H2O -> 3-O-hexadecyl-sn-glycero-1-phosphocholine + acetate [Liu 2011]
Natural substrates and products in Mus musculus C57/BL6J: PAF-AH catalyzes the hydrolysis of the acetyl group esterifying the sn-2 position of PAF, thereby abolishing its biological activity [Lu 2010]

Enzyme: EC 3.1.1.47: 1-alkyl-2-acetylglycerophosphocholine esterase.
Protein in Schizosaccharomyces pombe: studied in [Foulks 2008]
Names used in Schizosaccharomyces pombe: group VII PAF acetylhydrolase homolog [Foulks 2008]; PAF acetylhydrolase (ortholog) [Foulks 2008]; platelet-activating factor acetylhydrolase [Foulks 2008]; Plg7p [Foulks 2008]
Protein in Oryctolagus cuniculus: studied in [Tjoelker 2000]
Names used in Oryctolagus cuniculus: PAF acetylhydrolase [Tjoelker 2000]; platelet-activating factor acetylhydrolase [Tjoelker 2000]
Protein in Nippostrongylus brasiliensis: studied in [Grigg 1996]
Protein in Equus caballus: studied in [Turk 2011]
Names used in Equus caballus: PAF-AH [Turk 2011]; serum platelet-activating factor acetylhydrolase [Turk 2011]
Protein in Mus musculus BL6: studied in [Liu 2011]
Protein in Mus musculus C57/BL6J: studied in [Lu 2010]

References:
[Grigg 1996] Grigg, M.E.; Gounaris, K.; Selkirk, M.E. Characterization of a platelet-activating factor acetylhydrolase secreted by the nematode parasite Nippostrongylus brasiliensis (1996), Biochem. J., 317, 541-547.
[Tjoelker 2000] Tjoelker, L.W.; Stafforini, D.M. Platelet-activating factor acetylhydrolases in health and disease (2000), Biochim. Biophys. Acta, 1488, 102-123.
[Foulks 2008] Foulks, J.M.; Weyrich, A.S.; Zimmerman, G.A.; McIntyre, T.M. A yeast PAF acetylhydrolase ortholog suppresses oxidative death (2008), Free Radic. Biol. Med., 45, 434-442.
[Turk 2011] Turk, R.; Habus, J.; Flegar-Mestric, Z.; Svetina, A.; Mojcec, V.; Perkov, S.; Belis, M.; Staresina, V.; Turk, N. Serum platelet-activating factor acetylhydrolase and paraoxonase-1 activity in horses infected with Leptospira spp (2011), Acta Trop., 118, 97-100.
[Liu 2011] Liu, J.; Chen, R.; Marathe, G.K.; Febbraio, M.; Zou, W.; McIntyre, T.M. Circulating platelet-activating factor is primarily cleared by transport, not intravascular hydrolysis by lipoprotein-associated phospholipase A2/PAF acetylhydrolase (2011), Circ. Res., 108, 469-477.
[Lu 2010] Lu, J.; Pierce, M.; Franklin, A.; Jilling, T.; Stafforini, D.M.; Caplan, M. Dual roles of endogenous platelet-activating factor acetylhydrolase in a murine model of necrotizing enterocolitis (2010), Pediatr. Res., 68, 225-230.